MNXR148976: 3-ketolactose galactohydrolase

Reaction: 3-keto-beta-D-galactose + beta-D-glucose = 3'-ketolactose + H2O
Mass and charge balanced.
Compounds:
- 3-keto-beta-D-galactose (MNXM1103441; chebi:27453), C6H10O6, charge 0, SMILES O=C1[C@@H](O)[C@H](O)O[C@H](CO)[C@@H]1O
- beta-D-glucose (MNXM1364060; chebi:15903), C6H12O6, charge 0, SMILES OC[C@H]1O[C@@H](O)[C@H](O)[C@@H](O)[C@@H]1O
- 3'-ketolactose (MNXM1104439; chebi:27571), C12H20O11, charge 0, SMILES O=C1[C@@H](O)[C@H](O[C@H]2[C@H](O)[C@@H](O)[C@H](O)O[C@@H]2CO)O[C@H](CO)[C@@H]1O
- H2O (WATER; mnx:WATER), H2O, charge 0, SMILES [H]O[H]
EC numbers: 3.2.1.23 (beta-galactosidase)

The same reaction in each source database:
- KEGG R04783 (3-ketolactose galactohydrolase): 3-Ketolactose + H2O <=> 3-Keto-beta-D-galactose + beta-D-Glucose
- Rhea 33787: 3'-ketolactose + H2O = 3-keto-beta-D-galactose + beta-D-glucose
- ModelSEED rxn03273 (3-Ketolactose galactohydrolase; 3-ketolactose hydrolase; R04783): H2O + 3-Ketolactose = beta-D-Glucose + 3-Keto-beta-D-galactose
- ModelSEED rxn30719 (KETOLACTOSE-RXN; 3-Ketolactose galactohydrolase; 3-ketolactose hydrolase; reac_458): H2O + 3-Ketolactose = beta-D-Glucose + 3-Keto-beta-D-galactose
- ModelSEED rxn38162 (3-ketolactose hydrolase; 3-Ketolactose galactohydrolase; KETOLACTOSE-RXN.e): H2O + 3-Ketolactose = beta-D-Glucose + 3-Keto-beta-D-galactose
- VMH KLGH: Water + 3-Ketolactose => beta D-glucose + 3-Keto-beta-D-galactose
